Altered regulation, Alpha hemoglobin
Key event 21, AOP-Wiki

Level of organisation: Cellular
Cell type: eukaryotic cell
Component: process gene expression (GO:0010467), object hemoglobin subunit alpha (human) (PR:P69905), action abnormal
Upstream events: N/A, Parent compound is converted to the reactive metabolite and forms free radicals leading to oxidation of heme iron(II) in hemoglobin to iron(III)

Part of:
- Oxidation of iron in hemoglobin leading to hematotoxicity (AOP 31, as key event)